Thiamine metabolism in Caenorhabditis elegans
Subsystem of Yilmaz2016 - Genome scale metabolic model - Caenorhabditis elegans (iCEL1273) (BioModels MODEL1604210000), a genome-scale metabolic model of Caenorhabditis elegans. It holds 3 reactions and 1 gene.

1. ATP:thiamine diphosphotransferase (RC00619)
   ATP + Thiamin → AMP + H+ + Thiamine diphosphate  (cytosol)
   Genes: tpk-1

Boundary reactions, cytosol, leaves the system: Thiamine diphosphate.

Boundary reactions, mitochondria, leaves the system: Thiamine diphosphate.